EPHA2 (Homo sapiens): relations recorded in NCI Pathway Interaction Database
The pairs below are inferred automatically from reactions and complexes. Any citations are for those, not for the pair itself.

EPHA2 catalyses a step that follows the step catalysed by PIP5K1A [PMID 1652056, 7982920, 8052307, 8632828, 9029085, 9307042 and 25 more]; PIP5K1B [PMID 1652056, 7982920, 8052307, 8632828, 9029085, 9307042 and 30 more]; PIP5K1C [PMID 1652056, 7982920, 8052307, 8632828, 9029085, 9307042 and 30 more]; PITPNA [PMID 1652056, 7982920, 8052307, 9029085, 9307042, 9593664 and 24 more].
EPHA2 catalyses a step that precedes the step catalysed by CSF2 [PMID 1652056, 7556092, 7982920, 8052307, 8643691, 9029085 and 34 more]; CSF2RA [PMID 1652056, 7556092, 7982920, 8052307, 8643691, 9029085 and 34 more]; CSF2RB [PMID 1652056, 7556092, 7982920, 8052307, 8643691, 9029085 and 34 more]; INPP5D [PMID 1652056, 7556092, 7982920, 8052307, 8643691, 9029085 and 34 more]; INPPL1 [PMID 1652056, 7556092, 7982920, 8052307, 8643691, 9029085 and 34 more]; JAK2 [PMID 1652056, 7556092, 7982920, 8052307, 8643691, 9029085 and 34 more].